Pathway: Pigment biosynthesis
Organism: Gibberella zeae (strain ATCC MYA-4620 / CBS 123657 / FGSC 9075 / NRRL 31084 / PH-1) (Wheat head blight fungus) (Fusarium graminearum)

Class: Pigment biosynthesis

Member: Multicopper oxidase GIP1, gene GIP1, UniProt I1RF62, EC 1.-.-.-
  Location: Secreted. Secreted, extracellular space
  Function: Multicopper oxidase; part of the gene cluster that mediates the biosynthesis of aurofusarin, a red mycelium pigment which is acting as a mycotoxin (PubMed:15809006, PubMed:15811992, PubMed:16879655). The first step is performed by the polyketide synthase which condenses one acetyl-CoA and 6 malonyl-CoA units to form the first intermediate, the cyclic heptaketide and yellow pigment YWA1 (PubMed:21296881, PubMed:23557488). The C2 hydroxyl group in the pyrone ring of YWA1 is probably formed during ring closure by an aldol-type cyclization reaction (PubMed:21296881). The dehydratase aurZ then acts as the first tailoring enzyme in the aurofusarin biosynthetic pathway by converting YWA1 to nor-rubrofusarin (PubMed:21296881, PubMed:23557488). Nor-rubrofusarin is then methylated to rubrofusarin by the O-methyltransferase aurJ (PubMed:21296881, PubMed:23557488). Rubrofusarin is then transported across the plasma membrane by the rubrofusarin-specific pump aurT for further enzymatic processing by the extracellular complex composed of GIP1, aurF, aurO and aurS to yield aurofusarin (PubMed:21296881).
  Evidence for the pathway: experimental (PMID:15809006, PMID:16879655, PMID:21296881)
Member: Non-reducing polyketide synthase PKS12, gene PKS12, UniProt I1RF58, EC 2.3.1.-
  6 malonyl-CoA + acetyl-CoA + 6 H(+) => naphtopyrone YWA1 + 6 CO2 + 7 CoA + H2O [RHEA:62652] PMID:23557488
  Function: Non-reducing polyketide synthase; part of the gene cluster that mediates the biosynthesis of aurofusarin, a red mycelium pigment which is acting as a mycotoxin (PubMed:15780665, PubMed:15809006, PubMed:15811992, PubMed:16278459, PubMed:16879655). The first step is performed by the polyketide synthase which condenses one acetyl-CoA and 6 malonyl-CoA units to form the first intermediate, the cyclic heptaketide and yellow pigment YWA1 (PubMed:21296881, PubMed:23557488). The C2 hydroxyl group in the pyrone ring of YWA1 is probably formed during ring closure by an aldol-type cyclization reaction (PubMed:21296881). The dehydratase aurZ then acts as the first tailoring enzyme in the aurofusarin biosynthetic pathway by converting YWA1 to nor-rubrofusarin (PubMed:21296881, PubMed:23557488). Nor-rubrofusarin is then methylated to rubrofusarin by the O-methyltransferase aurJ (PubMed:21296881, PubMed:23557488). Rubrofusarin is then transported across the plasma membrane by the rubrofusarin-specific pump aurT for further enzymatic processing by the extracellular complex composed of GIP1, aurF, aurO and aurS to yield aurofusarin (PubMed:21296881).
  Evidence for the pathway: experimental (PMID:15809006, PMID:16879655, PMID:23557488)
Member: Monooxygenase aurF, gene aurF, UniProt I1RF61, EC 1.-.-.-
  Cofactors: FAD
  Location: Secreted. Secreted, extracellular space
  Function: Monooxygenase; part of the gene cluster that mediates the biosynthesis of aurofusarin, a red mycelium pigment which is acting as a mycotoxin (PubMed:15809006, PubMed:15811992, PubMed:16879655). The first step is performed by the polyketide synthase which condenses one acetyl-CoA and 6 malonyl-CoA units to form the first intermediate, the cyclic heptaketide and yellow pigment YWA1 (PubMed:21296881, PubMed:23557488). The C2 hydroxyl group in the pyrone ring of YWA1 is probably formed during ring closure by an aldol-type cyclization reaction (PubMed:21296881). The dehydratase aurZ then acts as the first tailoring enzyme in the aurofusarin biosynthetic pathway by converting YWA1 to nor-rubrofusarin (PubMed:21296881, PubMed:23557488). Nor-rubrofusarin is then methylated to rubrofusarin by the O-methyltransferase aurJ (PubMed:21296881, PubMed:23557488). Rubrofusarin is then transported across the plasma membrane by the rubrofusarin-specific pump aurT for further enzymatic processing by the extracellular complex composed of GIP1, aurF, aurO and aurS to yield aurofusarin (PubMed:21296881).
  Evidence for the pathway: experimental (PMID:15809006, PMID:16879655, PMID:21296881)
Member: O-methyltransferase aurJ, gene aurJ, UniProt I1RF60, EC 2.1.1.-
  norrubrofusarin + S-adenosyl-L-methionine => rubrofusarin + S-adenosyl-L-homocysteine + H(+) [RHEA:62684] PMID:23557488
  Evidence for the pathway: experimental (PMID:15809006, PMID:16879655, PMID:23557488)
Member: Multicopper oxidase aurL2, gene aurL2, UniProt I1RF64, EC 1.-.-.-
  Function: Multicopper oxidase; part of the gene cluster that mediates the biosynthesis of aurofusarin, a red mycelium pigment which is acting as a mycotoxin (PubMed:15809006, PubMed:15811992, PubMed:16879655). The first step is performed by the polyketide synthase which condenses one acetyl-CoA and 6 malonyl-CoA units to form the first intermediate, the cyclic heptaketide and yellow pigment YWA1 (PubMed:21296881, PubMed:23557488). The C2 hydroxyl group in the pyrone ring of YWA1 is probably formed during ring closure by an aldol-type cyclization reaction (PubMed:21296881). The dehydratase aurZ then acts as the first tailoring enzyme in the aurofusarin biosynthetic pathway by converting YWA1 to nor-rubrofusarin (PubMed:21296881, PubMed:23557488). Nor-rubrofusarin is then methylated to rubrofusarin by the O-methyltransferase aurJ (PubMed:21296881, PubMed:23557488). Rubrofusarin is then transported across the plasma membrane by the rubrofusarin-specific pump aurT for further enzymatic processing by the extracellular complex composed of GIP1, aurF, aurO and aurS to yield aurofusarin (PubMed:21296881).
  Evidence for the pathway: experimental (PMID:15809006, PMID:16879655)
Member: FAD-linked oxidoreductase aurO, gene aurO, UniProt I1RF55, EC 1.-.-.-
  Cofactors: FAD
  Location: Secreted. Secreted, extracellular space
  Function: FAD-linked oxidoreductase; part of the gene cluster that mediates the biosynthesis of aurofusarin, a red mycelium pigment which is acting as a mycotoxin (PubMed:15809006, PubMed:15811992, PubMed:16879655). The first step is performed by the polyketide synthase which condenses one acetyl-CoA and 6 malonyl-CoA units to form the first intermediate, the cyclic heptaketide and yellow pigment YWA1 (PubMed:21296881, PubMed:23557488). The C2 hydroxyl group in the pyrone ring of YWA1 is probably formed during ring closure by an aldol-type cyclization reaction (PubMed:21296881). The dehydratase aurZ then acts as the first tailoring enzyme in the aurofusarin biosynthetic pathway by converting YWA1 to nor-rubrofusarin (PubMed:21296881, PubMed:23557488). Nor-rubrofusarin is then methylated to rubrofusarin by the O-methyltransferase aurJ (PubMed:21296881, PubMed:23557488). Rubrofusarin is then transported across the plasma membrane by the rubrofusarin-specific pump aurT for further enzymatic processing by the extracellular complex composed of GIP1, aurF, aurO and aurS to yield aurofusarin (PubMed:21296881).
  Evidence for the pathway: experimental (PMID:15809006, PMID:16879655, PMID:21296881)
Member: Aurofusarin biosynthesis cluster protein S, gene aurS, UniProt I1RF63
  Location: Secreted. Secreted, extracellular space
  Function: Part of the gene cluster that mediates the biosynthesis of aurofusarin, a red mycelium pigment which is acting as a mycotoxin (PubMed:15809006, PubMed:15811992, PubMed:16879655). The first step is performed by the polyketide synthase which condenses one acetyl-CoA and 6 malonyl-CoA units to form the first intermediate, the cyclic heptaketide and yellow pigment YWA1 (PubMed:21296881, PubMed:23557488). The C2 hydroxyl group in the pyrone ring of YWA1 is probably formed during ring closure by an aldol-type cyclization reaction (PubMed:21296881). The dehydratase aurZ then acts as the first tailoring enzyme in the aurofusarin biosynthetic pathway by converting YWA1 to nor-rubrofusarin (PubMed:21296881, PubMed:23557488). Nor-rubrofusarin is then methylated to rubrofusarin by the O-methyltransferase aurJ (PubMed:21296881, PubMed:23557488). Rubrofusarin is then transported across the plasma membrane by the rubrofusarin-specific pump aurT for further enzymatic processing by the extracellular complex composed of GIP1, aurF, aurO and aurS to yield aurofusarin (PubMed:21296881).
  Evidence for the pathway: experimental (PMID:15809006, PMID:16879655, PMID:21296881)
Member: Rubrofusarin-specific efflux pump aurT, gene aurT, UniProt I1RF56
  Location: Cell membrane; Multi-pass membrane protein
  Function: Rubrofusarin-specific efflux pump; part of the gene cluster that mediates the biosynthesis of aurofusarin, a red mycelium pigment which is acting as a mycotoxin (PubMed:15809006, PubMed:15811992, PubMed:16879655). The first step is performed by the polyketide synthase which condenses one acetyl-CoA and 6 malonyl-CoA units to form the first intermediate, the cyclic heptaketide and yellow pigment YWA1 (PubMed:21296881, PubMed:23557488). The C2 hydroxyl group in the pyrone ring of YWA1 is probably formed during ring closure by an aldol-type cyclization reaction (PubMed:21296881). The dehydratase aurZ then acts as the first tailoring enzyme in the aurofusarin biosynthetic pathway by converting YWA1 to nor-rubrofusarin (PubMed:21296881, PubMed:23557488). Nor-rubrofusarin is then methylated to rubrofusarin by the O-methyltransferase aurJ (PubMed:21296881, PubMed:23557488). Rubrofusarin is then transported across the plasma membrane by the rubrofusarin-specific pump aurT for further enzymatic processing by the extracellular complex composed of GIP1, aurF, aurO and aurS to yield aurofusarin (PubMed:21296881).
  Evidence for the pathway: experimental (PMID:15809006, PMID:16879655, PMID:21296881)
Member: Dehydratase aurZ, gene aurZ, UniProt I1RF59, EC 1.-.-.-
  naphtopyrone YWA1 => norrubrofusarin + H2O + H(+) [RHEA:62680] PMID:23557488
  Evidence for the pathway: experimental (PMID:15809006, PMID:16879655, PMID:21296881, PMID:23557488)
Member: Nonribosomal peptide synthetase chry1, gene chry1, UniProt I1S3K7, EC 2.3.2.-
  Function: Nonribosomal peptide synthetase; part of the gene cluster that mediates the biosynthesis of the yellow pigment chrysogine (PubMed:28708398). Pyruvic acid and anthranilic acid are likely substrates for the nonribosomal peptide synthetase chry1/NRPS14, with pyruvic acid adenylated by the first A domain and anthranilic acid by the second (Probable). If pyruvic acid and anthranilic acid are merged and released from chry1/NRPS14 by hydrolysis, a subsequent amidation would lead to 2-pyruvoylaminobenzamide (Probable). This process is probably catalyzed by the amidotransferase chry2 using glutamine as amino donor (Probable). The dehydrogenase chry5 that has a terminal berberine bridge domain for C-N cyclization could catalyze the cyclization of 2-pyruvoylaminobenzamide to yield acetyl-4(3H)-quinazolidinone (Probable). A final reduction of acetyl-4(3H)-quinazolidinone catalyzed by the oxidoreductase chry4 would result in chrysogine (Probable).
  Evidence for the pathway: experimental (PMID:28708398)
Member: Amidase chry2, gene chry2, UniProt I1S3K8, EC 3.-.-.-
  Function: Amidase; part of the gene cluster that mediates the biosynthesis of the yellow pigment chrysogine (PubMed:28708398). Pyruvic acid and anthranilic acid are likely substrates for the nonribosomal peptide synthetase chry1/NRPS14, with pyruvic acid adenylated by the first A domain and anthranilic acid by the second (Probable). If pyruvic acid and anthranilic acid are merged and released from chry1/NRPS14 by hydrolysis, a subsequent amidation would lead to 2-pyruvoylaminobenzamide (Probable). This process is probably catalyzed by the amidotransferase chry2 using glutamine as amino donor (Probable). The dehydrogenase chry5 that has a terminal berberine bridge domain for C-N cyclization could catalyze the cyclization of 2-pyruvoylaminobenzamide to yield acetyl-4(3H)-quinazolidinone (Probable). A final reduction of acetyl-4(3H)-quinazolidinone catalyzed by the oxidoreductase chry4 would result in chrysogine (Probable).
  Evidence for the pathway: curator inference (PMID:28708398)
Member: Oxidoreductase chry3, gene chry3, UniProt A0A098E171, EC 1.-.-.-
  Function: Oxidoreductase; part of the gene cluster that mediates the biosynthesis of the yellow pigment chrysogine (PubMed:28708398). Pyruvic acid and anthranilic acid are likely substrates for the nonribosomal peptide synthetase chry1/NRPS14, with pyruvic acid adenylated by the first A domain and anthranilic acid by the second (Probable). If pyruvic acid and anthranilic acid are merged and released from chry1/NRPS14 by hydrolysis, a subsequent amidation would lead to 2-pyruvoylaminobenzamide (Probable). This process is probably catalyzed by the amidotransferase chry2 using glutamine as amino donor (Probable). The dehydrogenase chry5 that has a terminal berberine bridge domain for C-N cyclization could catalyze the cyclization of 2-pyruvoylaminobenzamide to yield acetyl-4(3H)-quinazolidinone (Probable). A final reduction of acetyl-4(3H)-quinazolidinone catalyzed by the oxidoreductase chry4 would result in chrysogine (Probable).
  Evidence for the pathway: curator inference (PMID:28708398)
Member: Short-chain dehydrogenase chry4, gene chry4, UniProt I1S3L0, EC 1.1.1.-
  Function: Short-chain dehydrogenase; part of the gene cluster that mediates the biosynthesis of the yellow pigment chrysogine (PubMed:28708398). Pyruvic acid and anthranilic acid are likely substrates for the nonribosomal peptide synthetase chry1/NRPS14, with pyruvic acid adenylated by the first A domain and anthranilic acid by the second (Probable). If pyruvic acid and anthranilic acid are merged and released from chry1/NRPS14 by hydrolysis, a subsequent amidation would lead to 2-pyruvoylaminobenzamide (Probable). This process is probably catalyzed by the amidotransferase chry2 using glutamine as amino donor (Probable). The dehydrogenase chry5 that has a terminal berberine bridge domain for C-N cyclization could catalyze the cyclization of 2-pyruvoylaminobenzamide to yield acetyl-4(3H)-quinazolidinone (Probable). A final reduction of acetyl-4(3H)-quinazolidinone catalyzed by the oxidoreductase chry4 would result in chrysogine (Probable).
  Evidence for the pathway: curator inference (PMID:28708398)
Member: FAD-linked oxidoreductase chry5, gene chry5, UniProt I1S3L1, EC 1.-.-.-
  Cofactors: FAD
  Function: FAD-linked oxidoreductase; part of the gene cluster that mediates the biosynthesis of the yellow pigment chrysogine (PubMed:28708398). Pyruvic acid and anthranilic acid are likely substrates for the nonribosomal peptide synthetase chry1/NRPS14, with pyruvic acid adenylated by the first A domain and anthranilic acid by the second (Probable). If pyruvic acid and anthranilic acid are merged and released from chry1/NRPS14 by hydrolysis, a subsequent amidation would lead to 2-pyruvoylaminobenzamide (Probable). This process is probably catalyzed by the amidotransferase chry2 using glutamine as amino donor (Probable). The dehydrogenase chry5 that has a terminal berberine bridge domain for C-N cyclization could catalyze the cyclization of 2-pyruvoylaminobenzamide to yield acetyl-4(3H)-quinazolidinone (Probable). A final reduction of acetyl-4(3H)-quinazolidinone catalyzed by the oxidoreductase chry4 would result in chrysogine (Probable).
  Evidence for the pathway: curator inference (PMID:28708398)
Member: Glutamine amidotransferase-like protein chry6, gene chry6, UniProt I1S3K6, EC 3.-.-.-
  Function: Glutamine amidotransferase-like protein; part of the gene cluster that mediates the biosynthesis of the yellow pigment chrysogine (PubMed:28708398). Pyruvic acid and anthranilic acid are likely substrates for the nonribosomal peptide synthetase chry1/NRPS14, with pyruvic acid adenylated by the first A domain and anthranilic acid by the second (Probable). If pyruvic acid and anthranilic acid are merged and released from chry1/NRPS14 by hydrolysis, a subsequent amidation would lead to 2-pyruvoylaminobenzamide (Probable). This process is probably catalyzed by the amidotransferase chry2 using glutamine as amino donor (Probable). The dehydrogenase chry5 that has a terminal berberine bridge domain for C-N cyclization could catalyze the cyclization of 2-pyruvoylaminobenzamide to yield acetyl-4(3H)-quinazolidinone (Probable). A final reduction of acetyl-4(3H)-quinazolidinone catalyzed by the oxidoreductase chry4 would result in chrysogine (Probable).
  Evidence for the pathway: curator inference (PMID:28708398)
